MNXR161088: Phospholipid: diacylglycerol acyltransferase (20:5(5Z,8Z,11Z,14Z,17Z)/20:5(5Z,8Z,11Z,14Z,17Z)/20:4(5Z,8Z,11Z,14Z))

Reaction: 1,2-Diacyl-sn-glycerol(20:5(5Z,8Z,11Z,14Z,17Z)/20:5(5Z,8Z,11Z,14Z,17Z)) + Phosphatidylcholine(18:2(9Z,12Z)/20:4(5Z,8Z,11Z,14Z)) = 1-18:2(9Z,12Z)-2-lysophosphatidylcholine + Triacylglycerol (20:5(5Z,8Z,11Z,14Z,17Z)/20:5(5Z,8Z,11Z,14Z,17Z)/20:4(5Z,8Z,11Z,14Z))
Not balanced or not checked.

The same reaction in each source database:
- BiGG PLDAGAT_EPA_EPA_ARA_PC_5_c (Phospholipid: diacylglycerol acyltransferase (20:5(5Z,8Z,11Z,14Z,17Z)/20:5(5Z,8Z,11Z,14Z,17Z)/20:4(5Z,8Z,11Z,14Z))): 1-18:2(9Z,12Z)-2-lysophosphatidylcholine + Triacylglycerol (20:5(5Z,8Z,11Z,14Z,17Z)/20:5(5Z,8Z,11Z,14Z,17Z)/20:4(5Z,8Z,11Z,14Z)) = 1,2-Diacyl-sn-glycerol(20:5(5Z,8Z,11Z,14Z,17Z)/20:5(5Z,8Z,11Z,14Z,17Z)) + Phosphatidylcholine(18:2(9Z,12Z)/20:4(5Z,8Z,11Z,14Z))
